siroheme biosynthesis

Organisms with evidence: Zea mays, Chlamydomonas reinhardtii, Arabidopsis thaliana
Source: PlantCyc 17.0

Reaction steps:
1. S-adenosyl-L-methionine + uroporphyrinogen-III => H+ + S-adenosyl-L-homocysteine + precorrin-1 (EC 2.1.1.107; UROPORIIIMETHYLTRANSA-RXN)
   enzyme: uroporphyrin-III C-methyltransferase [Arabidopsis thaliana], encoded by AT5G40850
2. S-adenosyl-L-methionine + precorrin-1 => S-adenosyl-L-homocysteine + precorrin-2 (EC 2.1.1.107; RXN-8675)
   enzyme: uroporphyrin-III C-methyltransferase [Arabidopsis thaliana], encoded by AT5G40850
3. precorrin-2 + NAD+ => 2 H+ + sirohydrochlorin + NADH (EC 1.3.1.76; DIMETHUROPORDEHYDROG-RXN)
   no enzyme is linked to this step in the database
4. sirohydrochlorin + Fe2+ => 2 H+ + siroheme (EC 4.99.1.4; SIROHEME-FERROCHELAT-RXN)
   enzyme: sirohydrochlorin ferrochelatase [Arabidopsis thaliana], encoded by AtSirB (AT1G50170); located in chloroplast; evidence: PMID 15545265. Note: The cDNA encoding sirohydrochlorin ferrochelatase (AtSirB) has been identified and characterized in Arabidopsis thaliana. The molecular function of inserting ferrous ion into sirohydrochlorin to generate siroheme has been proven by functional complementation of a sirohydrochlorin ferrochelatase deficient strain of E. coli and by characterizing the purified, recombinant protein expressed in this bacterium. AtSirB has an integral Fe-S center which has been discussed in terms of a close association with the metabolism of sulfur and iron.The subcellular location in the chloroplast has been determined by confocal microscopy using a GFP-fusion protein in transgenic tobacco leaf cells. The characterization of sirohydrochlorin ferrochelatase underlines the involvement of single enzymes to each step of the siroheme biosynthesis and distinguishes this process in plants from the otherwise exact reaction sequence observed in some bacteria.

Genes (2): AT5G40850, AtSirB

Identifier: PWY-5194
Pathway class: Porphyrin Compound Biosynthesis
Linked pathways: uroporphyrinogen-III -> tetrapyrrole biosynthesis I (from glutamate)
References: PMID 16289918, 8953249, 4583265, 9006913, 14633982, 17416636, 10948265, 15545265

Summary:
General background: Siroheme is an iron-containing isobacteriochlorin, a modified tetrapyrrole similar in structure to both heme and chlorophyll that was discovered in 1973 [PMID 4583265]. Siroheme is covalently coupled to an iron-sulfur cluster ([FeS]) to form an electronically integrated metallo-cofactor for delivering electrons to substrate. Siroheme biosynthesis starts by the same route as other tetrapyrroles (see tetrapyrrole biosynthesis I (from glutamate)) and branches out on the intermediate uroporphyrinogen-III. Methylation of uroporphyrinogen-III directs it toward siroheme biosynthesis (this pathway), a heme-like prosthetic group that is found in only two but indispensable plant enzymes, sulfite and nitrite reductases [PMID 9006913]. On the other side decarboxylation of uroporphyrinogen-III results in chlorophyllide a biosynthesis I (aerobic, light-dependent) [PMID 14633982] and/or heme biosynthesis II (anaerobic) [PMID 17416636]. About the pathway: For siroheme synthesis, methylation occurs at positions 2 and 7, forming dihydrosirohydrochlorin (also known as precorrin-2) [PMID 8953249] [PMID 9006913]. The enzyme that catalyzes this reaction(s), uroporphyrin III methyltransferase, requires S-adenosyl-L-methionine as a methyl donor, and has been located in the chloroplast which coincides with the localization of other tetrapyrrole biosynthetic enzymes as well as sulfite and nitrite reductase, for which siroheme constitutes a prosthetic group. For instance, through nitrate metabolism many diverse responses at the mRNA level in Arabidopsis thaliana have been demonstrated to occur that involve various enzymes of essential metabolic and signaling pathways [PMID 10948265]. In contrast to the trifunctional counterpart enzyme in bacteria the corresponding steps in plants are catalyzed by single enzymes [PMID 9006913]. The second step of the three step pathway to siroheme, the oxidation of precorrin-2 to sirohydrochlorin is catalyzed by precorrin-2 dehydrogenase, an enzyme that has not yet been characterized in plants. The final step, the chalation of ferrous iron to sirohydrochlorin forming siroheme is catalyzed by sirohydrochlorin ferrochelatase possessing an integral Fe-S center which has been discussed as indication to the close association with the metabolism of sulfur and iron [PMID 15545265].
